Candidate Homo sapiens genes, from OCR of the figure and alias matching: GAPDH, FABP4, CD36

Caption: Integrative model of electrophilic NO2-FA signaling mechanisms. NO2-FAs are endogenously generated through the nitration of unsaturated fatty acids by reactive nitrogen species (RNS). These lipids possess an electrophilic β-carbon that facilitates reversible Michael addition reactions with nucleophilic thiols (cysteine residues) and histidine on redox-sensitive proteins. In the inflammatory pathway, NO2-FAs exert broad inhibitory effects on NF-kB signaling by suppressing IKKβ activity, directly alkylating the RelA (p65) subunit at Cys38 to impair DNA binding, and promoting subunit degradation. NO2-FAs modulate metabolic and redox homeostasis by inhibiting GAPDH via modification of the catalytic Cys-149 and by conjugating with glutathione (GSH). Acting as partial agonists of PPARγ, NO2-FAs drive the expression of FABP4 and CD36 in monocytes/macrophages. The upregulation of FABP4 facilitates a positive feedback loop that stabilizes intracellular NO2-FAs and amplifies downstream transcriptional activity. Collectively, these post-translational modifications couple antioxidant responses with anti-inflammatory and metabolic regulation
Paper: Next-Generation Redox Mediators: Itaconate, Nitro-Fatty Acids, Reactive Sulfur Species and Succinate as Emerging Switches in Predictive Redox Medicine. Luca Gammeri, et al. Antioxidants (Basel). 2026 Apr;15(4). PMC13138660, F4
Pathway figure: Integrative model of electrophilic NO2-FA signaling mechanisms
